Protein: SYK (spleen associated tyrosine kinase)
Organism: Homo sapiens
Source: PhosphoSitePlus regulatory sites
Protein type: EC 2.7.10.2; KINASE; Kinase, protein; Protein kinase, TK; Protein kinase, tyrosine (non-receptor)
UniProt: P43405

Modified sites with a known effect (13):
- S178 phosphorylation: GKISREEsEQIVLIG | domain SH2 | process: cell adhesion, induced; signaling pathway regulation | note: PKC-LKB1-AMPK signaling pathway to induce cell adhesion | PMID 22848421
- S295 phosphorylation: GIISRIKsYSFPKPG | function: protein degradation; ubiquitination | process: cell cycle regulation; carcinogenesis, induced | PMID 22585575
- S297 phosphorylation: ISRIKSYsFPKPGHR | function: molecular association, regulation; ubiquitination; intracellular localization; phosphorylation | process: signaling pathway regulation | protein binding: 14-3-3 gamma (induced); ubiquitin (disrupted); Ig-beta (disrupted) | note: inhibits ubiquitination, inhibits phosphorylation of substrates and hence BCR signaling | PMID 21469132
- Y323 phosphorylation: STVSFNPyEPELAPW | function: molecular association, regulation; enzymatic activity, induced | protein binding: Fyn (induced); CBL (induced) | PMID 9535867
- Y348 phosphorylation: LPMDTEVyESPYADP | function: molecular association, regulation; enzymatic activity, induced | protein binding: ITGAM (induced); PLCG1 (induced) | PMID 18818202; 30923129; 8657103
- Y352 phosphorylation: TEVYESPyADPEEIR | function: molecular association, regulation; enzymatic activity, induced | protein binding: CLTC (induced); ITGAM (induced); PLCG1 (induced) | PMID 18818202; 19289168; 8657103
- K375 ubiquitylation: KLLTLEDkELGSGNF | function: molecular association, regulation; intracellular localization; protein conformation; enzymatic activity, induced | protein binding: SHP-1 (disrupted) | note: TRIM31 attenuated SHP-1 mediated WT SYK dephosphorylation; anti-fungal responses;  SYK translocation to the membrane and  binding with the C-type lectin receptors (CLRs) | PMID 34362877
- K517 ubiquitylation: ISDFGLSkALRADEN | domain PK_Tyr_Ser-Thr | function: molecular association, regulation; intracellular localization; protein conformation; enzymatic activity, induced | protein binding: SHP-1 (disrupted) | note: TRIM31 attenuated SHP-1 mediated WT SYK dephosphorylation; anti-fungal responses;  SYK translocation to the membrane and  binding with the C-type lectin receptors (CLRs) | PMID 34362877
- Y525 phosphorylation: ALRADENyYKAQTHG | domain PK_Tyr_Ser-Thr | function: phosphorylation; enzymatic activity, induced | process: carcinogenesis, induced; carcinogenesis, inhibited; cell growth, induced | protein binding: ITGAM (induced) | PMID 11380624; 18818202; 30923129; 34132782; 36252040; 37330581; 8657103
- Y526 phosphorylation: LRADENYyKAQTHGK | domain PK_Tyr_Ser-Thr | function: phosphorylation; enzymatic activity, induced | process: carcinogenesis, induced; carcinogenesis, inhibited; cell growth, induced | protein binding: ITGAM (induced) | PMID 11380624; 18818202; 30923129; 34132782; 36252040; 37330581; 8657103
- Y629 phosphorylation: VELRLRNyYYDVVN_ | function: enzymatic activity, altered | process: transcription, altered | PMID 9624129
- Y630 phosphorylation: ELRLRNYyYDVVN__ | function: enzymatic activity, altered | process: transcription, altered | PMID 9624129
- Y631 phosphorylation: LRLRNYYyDVVN___ | function: enzymatic activity, altered | process: transcription, altered | PMID 9624129
